The ubiquitin-proteasome system (UPS)
Targeting the ubiquitin-proteasome system for cancer treatment: discovering novel inhibitors from nature and drug repurposing. Claire L. Soave, et al. Cancer Metastasis Rev. ;36(4):717-736. PMC5722705, F1

The ubiquitin-proteasome system (UPS). The pathway begins with the conjugation of ubiquitin molecules to a substrate protein, forming a polyubiquitin chain through E1, E2 and E3 enzymes. The chain is then recognized and removed by the 19S lid of the 26S proteasome, followed by either release or degradation of the protein by the 20S catalytic core.

Automatic matches of the figure's words to Mus musculus gene names (unchecked): 20S, Rpn2, Usp14, Uchl5
